SLIRP (Homo sapiens): relations recorded in Comparative Toxicogenomics Database
Gene-to-gene relations here were derived automatically, often by joining two papers through a shared chemical. They need not mean that one gene acts on the other.

SLIRP has its expression controlled by FGF2 [PMID 37664457]; NAT10 [PMID 35877022].
SLIRP has its state changed by AQP7 [PMID 11972053, 32406909]; AQP9 [PMID 11972053, 19341753, 32406909]; AS3MT [PMID 28537708, 32406909]; CTSL [PMID 23968587, 32406909]; GSTO1 [PMID 16930657, 32406909]; PNP [PMID 12928150, 19248796, 32406909]; SLCO1B1 [PMID 16479312, 32406909].
SLIRP is affected by 3',5'-cyclic UMP; CD437 [PMID 12958071]; CH-223191 [PMID 28655636]; FR900359 [PMID 37730182]; aflatoxin B1 [PMID 27153756]; all-trans-retinoic acid [PMID 21934132]; arsenite(3-) [PMID 32406909]; bisphenol A [PMID 30903817]; cobalt dichloride [PMID 19376846]; copper(II) sulfate [PMID 19549813]; hydralazine [PMID 17183730]; ivermectin [PMID 32959892]; lead(0) [PMID 28903495]; ozone [PMID 35430440]; paracetamol [PMID 25704631]; ribonucleotide; sodium arsenite [PMID 29361514, 34032870]; valproic acid [PMID 17183730, 29501571].
SLIRP is in a complex with G3BP1.